A KEGG ortholog group

[Functional classification]
* KEGG Orthology (KO) > Brite Hierarchies > Viral protein families > Viral proteins
* Enzymes > 3. Hydrolases > 3.1  Acting on ester bonds > 3.1.21  Endodeoxyribonucleases producing 5'-phosphomonoesters > 3.1.21.8  T4 deoxyribonuclease II
* Viral proteins > dsDNA viruses (phages) > Escherichia phage

The ortholog described above: Straboviridae deoxyribonuclease II
KEGG ortholog K20841
Symbol: denA
EC: 3.1.21.8

[References]
* Andersson CE et al. Structure of bacteriophage T4 endonuclease II mutant E118A, a tetrameric GIY-YIG enzyme. J Mol Biol 397:1003-16 (2010) doi:10.1016/j.jmb.2010.01.076
